Organism: Salmonella paratyphi A (strain AKU_12601)

Sub-pathway: D-ribose 5-phosphate from beta-D-ribopyranose
Step 1 of 2: D-ribose pyranase, gene rbsD (SSPA3475), UniProt B5BIQ2, EC 5.4.99.62
  beta-D-ribopyranose = beta-D-ribofuranose [RHEA:25432]
  Location: Cytoplasm
  Function: Catalyzes the interconversion of beta-pyran and beta-furan forms of D-ribose.
  Evidence for the pathway: by sequence model

Pathway: D-ribose degradation (carbohydrate metabolism) in Salmonella paratyphi A (strain AKU_12601).
